HrcA - Xanthomonadales
Xanthomonadales, RegPrecise 3

Biological process: Heat shock response
Effector: Heat shock
Regulator family: HrcA
Regulator type: Transcription factor
Regulation mode: repressor
Genomes: Xylella fastidiosa 9a5c (2 genes); Xanthomonas campestris pv. campestris str. ATCC 33913 (2 genes); Stenotrophomonas maltophilia K279a (2 genes); Xanthomonas axonopodis pv. citri str. 306 (2 genes)
Most common sites: TTAGCACTCATTACATAAGAGTGCTAA, CTGGCAGTCGTCACATACGAGTGCTAA, CTGGCACTCGCCTGGGGTGAGTGCTAA, CTGGCAGTCGTCATGTACGAGTGCTAA

Regulated gene orthologs, most conserved first:
- groS (Heat shock protein 60 family co-chaperone GroES): 4 of 4 genomes (XF0616, XCC0522, Smlt4215, XAC0541)
- groL (Heat shock protein 60 family chaperone GroEL): 4 of 4 genomes (XF0615, XCC0523, Smlt4214, XAC0542)
